ModelSEED model template for human. Each reaction is followed by the functional roles that bring it into a model.

NADH + H2O2 + H+ => 2 H2O + NAD (rxn00066; conditional)
  requires: NADH peroxidase (EC 1.11.1.1)
NAD + D-mannitol, 1-(dihydrogenphosphate) <=> NADH + H+ + D-fructose-6-phosphate (rxn00546; conditional)
  requires: Mannitol-1-phosphate 5-dehydrogenase (EC 1.1.1.17) OR mannitol-1-phosphate 5-dehydrogenase (EC 1.1.1.17)
NAD + D-mannitol, 1-(dihydrogenphosphate) <=> NADH + H+ + D-fructose-6-phosphate (rxn00546; gapfilling)
NAD + D-mannitol, 1-(dihydrogenphosphate) <=> NADH + H+ + D-fructose-6-phosphate (rxn00546; gapfilling)
PPi + D-fructose-6-phosphate <=> Phosphate + H+ + D-fructose-1,6-bisphosphate (rxn00551; conditional)
  requires: Pyrophosphate--fructose 6-phosphate 1-phosphotransferase, beta subunit (EC 2.7.1.90) OR Pyrophosphate--fructose 6-phosphate 1-phosphotransferase, alpha subunit (EC 2.7.1.90)
ATP + CoA + Propionate <=> PPi + AMP + Propionyl-CoA (rxn00674; conditional)
  requires: Propionate--CoA ligase (EC 6.2.1.17)
Phosphoenolpyruvate + Glycerone <=> Pyruvate + Glycerone-phosphate (rxn00745; conditional)
  requires: DHA-specific IIA component OR DHA-specific EI component OR Phosphoenolpyruvate-dihydroxyacetone phosphotransferase (EC 2.7.1.121), subunit DhaM OR Phosphoenolpyruvate-dihydroxyacetone phosphotransferase (EC 2.7.1.121), ADP-binding subunit DhaL OR DHA-specific phosphocarrier protein HPr OR Phosphoenolpyruvate-dihydroxyacetone phosphotransferase (EC 2.7.1.121), dihydroxyacetone binding subunit DhaK OR phosphoenolpyruvate---glycerone phosphotransferase (EC 2.7.1.121)
Pyruvate + H+ <=> CO2 + Acetaldehyde (rxn00168; conditional)
  requires: Pyruvate decarboxylase (EC 4.1.1.1) OR pyruvate decarboxylase (EC 4.1.1.1)
NAD + CoA + ACTN <=> NADH + Acetyl-CoA + H+ + Acetaldehyde (rxn09953; conditional)
  requires: Dihydrolipoamide dehydrogenase of acetoin dehydrogenase (EC 1.8.1.4) AND Acetoin dehydrogenase E1 component beta-subunit (EC 1.2.4.-) AND Dihydrolipoamide acetyltransferase component (E2) of acetoin dehydrogenase complex (EC 2.3.1.-) AND Acetoin dehydrogenase E1 component alpha-subunit (EC 1.2.4.-)
H2O + 1,3-Bisphospho-D-glycerate => Phosphate + H+ + 3-Phosphoglycerate (rxn01103; conditional)
  requires: Acylphosphate phosphohydrolase (EC 3.6.1.7), putative
NAD + Dihydrolipoamide <=> NADH + H+ + Lipoamide (rxn01241; conditional)
  requires: Dihydrolipoamide dehydrogenase of branched-chain alpha-keto acid dehydrogenase (EC 1.8.1.4) OR Dihydrolipoamide dehydrogenase (EC 1.8.1.4) OR Dihydrolipoamide dehydrogenase of 2-oxoglutarate dehydrogenase (EC 1.8.1.4) OR Dihydrolipoamide dehydrogenase of pyruvate dehydrogenase complex (EC 1.8.1.4) OR Dihydrolipoamide dehydrogenase of acetoin dehydrogenase (EC 1.8.1.4) OR Putative Dihydrolipoamide dehydrogenase (EC 1.8.1.4)
H2O + Brachiose => 2 D-Glucose (rxn01259; conditional)
  requires: Oligo-1,6-glucosidase (EC 3.2.1.10)
D-Glucose <=> D-Fructose (rxn00223; conditional)
  requires: Xylose isomerase (EC 5.3.1.5)
ATP + D-Fructose <=> ADP + H+ + D-fructose-6-phosphate (rxn00547; conditional)
  requires: Fructokinase (EC 2.7.1.4)
NAD + 3-Hydroxyisobutyrate <=> NADH + H+ + 3-Oxo-2-methylpropanoate (rxn01480; conditional)
  requires: 3-hydroxyisobutyrate dehydrogenase (EC 1.1.1.31) OR 3-hydroxyacyl-CoA dehydrogenase (EC 1.1.1.35)
NADP + 1,2-Propanediol <=> NADPH + H+ + Lactaldehyde (rxn01879; conditional)
  requires: Putative iron-containing NADPH-dependent propanol dehydrogenase OR aldehyde reductase (EC 1.1.1.21)
O2 + 2 Isobutyryl-CoA => 2 H2O + 2 Methacrylyl-CoA (rxn01923; conditional)
  requires: Butyryl-CoA dehydrogenase (EC 1.3.99.2)
H+ + ALCTT => CO2 + ACTN (rxn02113; conditional)
  requires: Alpha-acetolactate decarboxylase (EC 4.1.1.5)
O2 + 2 2-Methylbutyryl-CoA => 2 H2O + 2 Tiglyl-CoA (rxn02268; conditional)
  requires: Acyl-CoA dehydrogenase, short-chain specific (EC 1.3.99.2) OR Butyryl-CoA dehydrogenase (EC 1.3.99.2)
NAD + (S,S)-2,3-Butanediol <=> NADH + H+ + (S)-Acetoin (rxn02632; conditional)
  requires: 2,3-butanediol dehydrogenase, R-alcohol forming, (R)- and (S)-acetoin-specific (EC 1.1.1.4) OR 2,3-butanediol dehydrogenase, S-alcohol forming, (S)-acetoin-specific (EC 1.1.1.76)
ATP + DKH <=> ADP + H+ + DKHP (rxn03932; conditional)
  requires: 5-keto-2-deoxygluconokinase (EC 2.7.1.92) AND 5-deoxy-glucuronate isomerase (EC 5.3.1.-)
NAD + L-Idonate <=> NADH + H+ + 5-Dehydrogluconate (rxn03953; conditional)
  requires: L-idonate 5-dehydrogenase (EC 1.1.1.264)
NADP + L-Idonate <=> NADPH + H+ + 5-Dehydrogluconate (rxn03954; conditional)
  requires: L-idonate 5-dehydrogenase (EC 1.1.1.264) OR L-idonate 2-dehydrogenase (EC 1.1.1.128)
NADP + GLCN <=> NADPH + H+ + 5-Dehydrogluconate (rxn01278; conditional)
  requires: 5-keto-D-gluconate 5-reductase (EC 1.1.1.69) OR gluconate 5-dehydrogenase (EC 1.1.1.69)
Phosphoenolpyruvate [inside] + N-Acetyl-D-glucosamine [outside] <=> Pyruvate [inside] + N-Acetyl-D-glucosamine 6-phosphate [inside] (rxn05485; conditional)
  requires: Phosphoenolpyruvate-protein phosphotransferase of PTS system (EC 2.7.3.9) AND Phosphocarrier protein of PTS system AND PTS system, N-acetylglucosamine-specific IIB component (EC 2.7.1.69) AND PTS system, N-acetylglucosamine-specific IIC component (EC 2.7.1.69)
Phosphoenolpyruvate [inside] + Dulcose [outside] <=> Pyruvate [inside] + Galactitol 1-phosphate [inside] (rxn05567; conditional)
  requires: PTS system, galactitol-specific IIA component (EC 2.7.1.69) AND PTS system, galactitol-specific IIB component (EC 2.7.1.69) AND Phosphoenolpyruvate-protein phosphotransferase of PTS system (EC 2.7.3.9) AND Phosphocarrier protein of PTS system AND PTS system, galactitol-specific IIC component (EC 2.7.1.69)
TPP + ALCTT <=> Pyruvate + 2-Hydroxyethyl-ThPP (rxn02185; conditional)
  requires: Acetolactate synthase small subunit (EC 2.2.1.6), predicted, Archaeal type OR (Acetolactate synthase small subunit (EC 2.2.1.6) AND Acetolactate synthase large subunit (EC 2.2.1.6)) OR Acetolactate synthase small subunit (EC 2.2.1.6), Xanthomonadales type OR Acetolactate synthase small subunit (EC 2.2.1.6), predicted OR Acetolactate synthase small subunit (EC 2.2.1.6), predicted, Archaeal type 2 OR Acetolactate synthase, catabolic (EC 2.2.1.6) OR acetolactate synthase (EC 2.2.1.6)
2-Oxobutyrate + 2-Hydroxyethyl-ThPP <=> TPP + 2-Aceto-2-hydroxybutanoate (rxn03194; conditional)
  requires: Acetolactate synthase small subunit (EC 2.2.1.6), predicted, Archaeal type OR (Acetolactate synthase small subunit (EC 2.2.1.6) AND Acetolactate synthase large subunit (EC 2.2.1.6)) OR Acetolactate synthase small subunit (EC 2.2.1.6), Xanthomonadales type OR Acetolactate synthase small subunit (EC 2.2.1.6), predicted OR Acetolactate synthase small subunit (EC 2.2.1.6), predicted, Archaeal type 2 OR acetolactate synthase (EC 2.2.1.6)
Phosphoenolpyruvate [inside] + Ursin [outside] <=> Pyruvate [inside] + Arbutin-6P [inside] (rxn05501; conditional)
  requires: PTS system, beta-glucoside-specific IIC component (EC 2.7.1.69) AND Phosphoenolpyruvate-protein phosphotransferase of PTS system (EC 2.7.3.9) AND Phosphocarrier protein of PTS system AND PTS system, beta-glucoside-specific IIA component (EC 2.7.1.69) AND PTS system, beta-glucoside-specific IIB component (EC 2.7.1.69)
Phosphoenolpyruvate [inside] + CELB [outside] <=> Pyruvate [inside] + cellobiose 6-phoshate [inside] (rxn05518; conditional)
  requires: (PTS system, cellobiose-specific IIA component (EC 2.7.1.69) AND PTS system, cellobiose-specific IIC component (EC 2.7.1.69)) OR PTS system, cellobiose-specific IIB component (EC 2.7.1.69)
H2O + cellobiose 6-phoshate => D-Glucose + D-glucose-6-phosphate (rxn00608; conditional)
  requires: 6-phospho-beta-glucosidase (EC 3.2.1.86)
NADP + D-glucose-6-phosphate <=> NADPH + H+ + 6-phospho-D-glucono-1-5-lactone (rxn00604; conditional)
  requires: Glucose-6-phosphate 1-dehydrogenase (EC 1.1.1.49) OR glucose-6-phosphate dehydrogenase (EC 1.1.1.49)
Formate [outside] + H+ [outside] <=> Formate [inside] + H+ [inside] (rxn05559; conditional)
  requires: formate/nitrite transporter family protein OR Formate efflux transporter (TC 2.A.44 family)
NADH + H+ + (2E)-Hexadecenoyl-CoA => NAD + Palmitoyl-CoA (rxn05732; conditional)
  requires: Acyl-CoA dehydrogenase, short-chain specific (EC 1.3.99.2)
H2O + NAD + Aminoacetaldehyde => NADH + Glycine + 2 H+ (rxn05735; conditional)
  requires: Aldehyde dehydrogenase (EC 1.2.1.3)
CO2 + H+ + Succinyl-CoA + Reducedferredoxin <=> CoA + 2-Oxoglutarate + Oxidizedferredoxin (rxn05939; conditional)
  requires: 2-oxoglutarate oxidoreductase, alpha subunit (EC 1.2.7.3) OR 2-oxoglutarate oxidoreductase, gamma subunit (EC 1.2.7.3) OR 2-oxoglutarate oxidoreductase, beta subunit (EC 1.2.7.3) OR 2-oxoglutarate oxidoreductase, delta subunit, putative (EC 1.2.7.3)
2-Oxoglutarate [outside] + H+ [outside] <=> 2-Oxoglutarate [inside] + H+ [inside] (rxn05493; conditional)
  requires: 2-oxoglutarate/malate translocator OR Alpha-ketoglutarate permease
NADH + H+ + Ubiquinone-8 => NAD + Ubiquinol-8 (rxn08975; conditional)
  requires: NADH dehydrogenase (EC 1.6.99.3) OR NADH dehydrogenase, subunit 5
NADH + H+ + 2-Demethylmenaquinone 8 => NAD + 2-Demethylmenaquinol 8 (rxn08976; conditional)
  requires: NADH dehydrogenase (EC 1.6.99.3) OR NADH dehydrogenase, subunit 5
Glycerol-3-phosphate + 2-Demethylmenaquinone 8 => Glycerone-phosphate + 2-Demethylmenaquinol 8 (rxn08558; conditional)
  requires: Aerobic glycerol-3-phosphate dehydrogenase (EC 1.1.5.3) OR (Anaerobic glycerol-3-phosphate dehydrogenase subunit A (EC 1.1.5.3) AND Anaerobic glycerol-3-phosphate dehydrogenase subunit B (EC 1.1.5.3))
Glycerol-3-phosphate + Menaquinone 8 => Glycerone-phosphate + Menaquinol 8 (rxn08557; conditional)
  requires: Aerobic glycerol-3-phosphate dehydrogenase (EC 1.1.5.3) OR (Anaerobic glycerol-3-phosphate dehydrogenase subunit A (EC 1.1.5.3) AND Anaerobic glycerol-3-phosphate dehydrogenase subunit B (EC 1.1.5.3))
Glycolate + Menaquinone 8 => Glyoxalate + Menaquinol 8 (rxn08656; conditional)
  requires: Glycolate dehydrogenase (EC 1.1.99.14), subunit GlcD AND Glycolate dehydrogenase (EC 1.1.99.14), FAD-binding subunit GlcE AND Glycolate dehydrogenase (EC 1.1.99.14), iron-sulfur subunit GlcF
H+ [outside] + Glycolate [outside] <=> H+ [inside] + Glycolate [inside] (rxn05470; conditional)
  requires: Glycolate permease
Glycolate + Ubiquinone-8 <=> Glyoxalate + Ubiquinol-8 (rxn08655; conditional)
  requires: Glycolate dehydrogenase (EC 1.1.99.14), subunit GlcD AND Glycolate dehydrogenase (EC 1.1.99.14), FAD-binding subunit GlcE AND Glycolate dehydrogenase (EC 1.1.99.14), iron-sulfur subunit GlcF
H2O + NAD + Glyoxalate <=> NADH + 2 H+ + Oxalate (rxn05734; conditional)
  requires: Aldehyde dehydrogenase (EC 1.2.1.3)
H2O + alpha-Methyl-D-glucoside <=> D-Glucose + Methanol (rxn09978; conditional)
  requires: Beta-glucosidase (EC 3.2.1.21)
H2O [inside] + ATP [inside] + D-Glucose [outside] => ADP [inside] + Phosphate [inside] + D-Glucose [inside] + H+ [inside] (rxn05147; conditional)
  requires: (Multiple sugar ABC transporter, substrate-binding protein AND Multiple sugar ABC transporter, membrane-spanning permease protein MsmF AND Multiple sugar ABC transporter, membrane-spanning permease protein MsmG) OR Multiple sugar ABC transporter, ATP-binding protein
Maltose + Amylotriose <=> D-Glucose + Maltotetraose (rxn08126; conditional)
  requires: 4-alpha-glucanotransferase (amylomaltase) (EC 2.4.1.25)
Maltose + Maltotetraose <=> D-Glucose + Maltopentaose (rxn08127; conditional)
  requires: 4-alpha-glucanotransferase (amylomaltase) (EC 2.4.1.25)
Maltose + Maltopentaose <=> D-Glucose + Maltohexaose (rxn08128; conditional)
  requires: 4-alpha-glucanotransferase (amylomaltase) (EC 2.4.1.25)
Maltose + Maltohexaose <=> D-Glucose + Maltoheptaose (rxn08129; conditional)
  requires: 4-alpha-glucanotransferase (amylomaltase) (EC 2.4.1.25)
H2O + Maltoheptaose <=> D-Glucose + Maltohexaose (rxn08936; conditional)
  requires: Oligo-1,6-glucosidase (EC 3.2.1.10)
H2O + Maltohexaose <=> D-Glucose + Maltopentaose (rxn08935; conditional)
  requires: Oligo-1,6-glucosidase (EC 3.2.1.10)
H2O + Maltopentaose <=> D-Glucose + Maltotetraose (rxn08934; conditional)
  requires: Oligo-1,6-glucosidase (EC 3.2.1.10)
H2O + Maltotetraose <=> D-Glucose + Amylotriose (rxn08933; conditional)
  requires: Oligo-1,6-glucosidase (EC 3.2.1.10)
H2O [inside] + ATP [inside] + Amylotriose [outside] => ADP [inside] + Phosphate [inside] + H+ [inside] + Amylotriose [inside] (rxn05608; conditional)
  requires: Maltoporin (maltose/maltodextrin high-affinity receptor, phage lambda receptor protein) OR (Maltose/maltodextrin transport ATP-binding protein MalK (EC 3.6.3.19) AND Maltose/maltodextrin ABC transporter, substrate binding periplasmic protein MalE AND Maltose/maltodextrin ABC transporter, permease protein MalF AND Maltose/maltodextrin ABC transporter, permease protein MalG)
H2O + Amylotriose <=> D-Glucose + Maltose (rxn05746; conditional)
  requires: Oligo-1,6-glucosidase (EC 3.2.1.10)
H2O [inside] + ATP [inside] + Maltose [outside] => ADP [inside] + Phosphate [inside] + H+ [inside] + Maltose [inside] (rxn05170; conditional)
  requires: Maltoporin (maltose/maltodextrin high-affinity receptor, phage lambda receptor protein) OR Maltose/maltodextrin transport ATP-binding protein MalK (EC 3.6.3.19) OR (Multiple sugar ABC transporter, substrate-binding protein AND Multiple sugar ABC transporter, membrane-spanning permease protein MsmF AND Multiple sugar ABC transporter, membrane-spanning permease protein MsmG) OR Multiple sugar ABC transporter, ATP-binding protein OR (Predicted rhamnose oligosaccharide ABC transport system, permease component 2 AND Predicted rhamnose oligosaccharide ABC transport system, substrate-binding component AND Predicted rhamnose oligosaccharide ABC transport system, permease component) OR (Maltose/maltodextrin ABC transporter, substrate binding periplasmic protein MalE AND Maltose/maltodextrin ABC transporter, permease protein MalF AND Maltose/maltodextrin ABC transporter, permease protein MalG)
H2O + beta-Methylglucoside <=> D-Glucose + Methanol (rxn09979; conditional)
  requires: Beta-glucosidase (EC 3.2.1.21)
5 H2O + Dextrin => 6 D-Glucose (rxn09989; conditional)
  requires: Oligo-1,6-glucosidase (EC 3.2.1.10)
NADH + H+ + (2E)-Hexenoyl-CoA => NAD + Hexanoyl-CoA (rxn10010; conditional)
  requires: Acyl-CoA dehydrogenase, short-chain specific (EC 1.3.99.2)
NADH + H+ + (2E)-Octenoyl-CoA => NAD + Octanoyl-CoA (rxn10011; conditional)
  requires: Acyl-CoA dehydrogenase, short-chain specific (EC 1.3.99.2)
NADH + H+ + (2E)-Decenoyl-CoA => NAD + Decanoyl-CoA (rxn10012; conditional)
  requires: Acyl-CoA dehydrogenase, short-chain specific (EC 1.3.99.2)
NADH + H+ + (2E)-Dodecenoyl-CoA => NAD + Lauroyl-CoA (rxn10013; conditional)
  requires: Acyl-CoA dehydrogenase, short-chain specific (EC 1.3.99.2)
NADH + H+ + (2E)-Tetradecenoyl-CoA => NAD + Myristoyl-CoA (rxn10014; conditional)
  requires: Acyl-CoA dehydrogenase, short-chain specific (EC 1.3.99.2)
Succinate [outside] + 3 H+ [outside] <=> Succinate [inside] + 3 H+ [inside] (rxn10157; conditional)
  requires: C4-dicarboxylate transporter DcuB AND C4-dicarboxylate transporter DcuA
Phosphoenolpyruvate [inside] + LACT [outside] <=> Pyruvate [inside] + Lactose-6-phosphate [inside] (rxn10865; conditional)
  requires: PTS system, lactose-specific IIC component (EC 2.7.1.69) OR PTS system, lactose-specific IIA component (EC 2.7.1.69) OR PTS system, lactose-specific IIB component (EC 2.7.1.69)
Ubiquinone-8 + tricarballylate <=> cis-Aconitate + Ubiquinol-8 (rxn12500; conditional)
  requires: TcuA: flavoprotein used to oxidize tricarballylate to cis-aconitate AND TcuB: works with TcuA to oxidize tricarballylate to cis-aconitate
H2O + Glucose-1-phosphate => Phosphate + D-Glucose (rxn00221; conditional)
  requires: Glucose-1-phosphatase (EC 3.1.3.10)
Citrate <=> Acetate + Oxaloacetate (rxn00265; conditional)
  requires: Citrate lyase beta chain (EC 4.1.3.6) OR Citrate lyase alpha chain (EC 4.1.3.6) OR Citrate lyase gamma chain, acyl carrier protein (EC 4.1.3.6) OR citrate (pro-3S)-lyase (EC 4.1.3.6)
L-Malate + Menaquinone 8 => Oxaloacetate + Menaquinol 8 (rxn08901; conditional)
  requires: Malate:quinone oxidoreductase (EC 1.1.5.4)
NADH + H+ + Menaquinone 8 => NAD + Menaquinol 8 (rxn08971; conditional)
  requires: NADH dehydrogenase (EC 1.6.99.3) OR NADH dehydrogenase, subunit 5
UDP-glucose + D-glucose-6-phosphate <=> UDP + H+ + Trehalose 6-phosphate (rxn00605; conditional)
  requires: Alpha,alpha-trehalose-phosphate synthase [UDP-forming] (EC 2.4.1.15)
Phosphate + Trehalose 6-phosphate <=> D-glucose-6-phosphate + beta-D-Glucose 1-phosphate (rxn04020; conditional)
  requires: Trehalose 6-phosphate phosphorylase (EC 2.4.1.216)
Inositol 1-phosphate <=> D-glucose-6-phosphate (rxn00609; conditional)
  requires: Inositol-1-phosphate synthase (EC 5.5.1.4)
Glycerol => H2O + Lactaldehyde (rxn00769; conditional)
  requires: Glycerol dehydratase medium subunit (EC 4.2.1.30) OR Glycerol dehydratase large subunit (EC 4.2.1.30) OR Glycerol dehydratase small subunit (EC 4.2.1.30)
H2O [inside] + ATP [inside] + Glycerol-3-phosphate [outside] => ADP [inside] + Phosphate [inside] + H+ [inside] + Glycerol-3-phosphate [inside] (rxn05158; conditional)
  requires: Glycerol-3-phosphate ABC transporter, ATP-binding protein UgpC (TC 3.A.1.1.3) OR Glycerol-3-phosphate ABC transporter, periplasmic glycerol-3-phosphate-binding protein (TC 3.A.1.1.3) OR Glycerol-3-phosphate ABC transporter, permease protein UgpE (TC 3.A.1.1.3) OR Glycerol-3-phosphate ABC transporter, permease protein UgpA (TC 3.A.1.1.3)
H+ [outside] + Glycerol-3-phosphate [outside] <=> H+ [inside] + Glycerol-3-phosphate [inside] (rxn05578; conditional)
  requires: Glycerol-3-phosphate transporter
Glycerol-3-phosphate + Ubiquinone-8 => Glycerone-phosphate + Ubiquinol-8 (rxn08556; conditional)
  requires: Aerobic glycerol-3-phosphate dehydrogenase (EC 1.1.5.3) OR (Anaerobic glycerol-3-phosphate dehydrogenase subunit A (EC 1.1.5.3) AND Anaerobic glycerol-3-phosphate dehydrogenase subunit B (EC 1.1.5.3))
H2O [inside] + ATP [inside] + D-Ribose [outside] => ADP [inside] + Phosphate [inside] + H+ [inside] + D-Ribose [inside] (rxn05160; conditional)
  requires: (Ribose ABC transport system, ATP-binding protein RbsA (TC 3.A.1.2.1) AND Ribose ABC transport system, periplasmic ribose-binding protein RbsB (TC 3.A.1.2.1) AND Ribose ABC transport system, permease protein RbsC (TC 3.A.1.2.1) AND Ribose ABC transport system, high affinity permease RbsD (TC 3.A.1.2.1)) OR Putative ribose uptake protein RbsU, GRP transporter family (TC 2.A.7.5)
H2O [inside] + ATP [inside] + D-Ribose [inside] => ADP [inside] + Phosphate [inside] + H+ [inside] + D-Ribose [outside] (rxn05644; conditional)
  requires: Ribose ABC transport system, ATP-binding protein RbsA (TC 3.A.1.2.1) AND Ribose ABC transport system, periplasmic ribose-binding protein RbsB (TC 3.A.1.2.1) AND Ribose ABC transport system, permease protein RbsC (TC 3.A.1.2.1) AND Ribose ABC transport system, high affinity permease RbsD (TC 3.A.1.2.1)
H+ [outside] + Cytidine [outside] <=> H+ [inside] + Cytidine [inside] (rxn05198; conditional)
  requires: Nucleoside permease NupC OR Nucleoside permease nupG
H+ [outside] + Uridine [outside] <=> H+ [inside] + Uridine [inside] (rxn05199; conditional)
  requires: Nucleoside permease NupC OR Nucleoside permease nupG
H+ [outside] + Thymidine [outside] <=> H+ [inside] + Thymidine [inside] (rxn05200; conditional)
  requires: Nucleoside permease NupC OR Nucleoside permease nupG
H+ [outside] + Deoxycytidine [outside] <=> H+ [inside] + Deoxycytidine [inside] (rxn05205; conditional)
  requires: Nucleoside permease NupC OR Nucleoside permease nupG
L-Malate [outside] + Na+ [outside] <=> L-Malate [inside] + Na+ [inside] (rxn05207; conditional)
  requires: Malate Na(+) symporter OR 2-oxoglutarate/malate translocator
H+ [inside] + L-Malate [inside] + D-Lactate [outside] + Na+ [outside] <=> H+ [outside] + L-Malate [outside] + D-Lactate [inside] + Na+ [inside] (rxn05208; conditional)
  requires: Malate Na(+) symporter
2 H+ [outside] + L-Malate [outside] + L-Lactate [inside] + Na+ [inside] <=> 2 H+ [inside] + L-Malate [inside] + L-Lactate [outside] + Na+ [outside] (rxn05604; conditional)
  requires: Malate Na(+) symporter
H+ [outside] + L-Lactate [outside] <=> H+ [inside] + L-Lactate [inside] (rxn05602; conditional)
  requires: L-lactate permease
Ca2+ [outside] + H+ [outside] + Citrate [outside] <=> Ca2+ [inside] + H+ [inside] + Citrate [inside] (rxn05213; conditional)
  requires: Ca(2+) Citrate symporter (TC 2.A.11.1.2)
H+ [outside] + Citrate [outside] + Mg [outside] <=> H+ [inside] + Citrate [inside] + Mg [inside] (rxn05214; conditional)
  requires: Mg(2+) Citrate transporter (TC 2.A.11.1.1)
H+ [outside] + Mg [outside] + Isocitrate [outside] <=> H+ [inside] + Mg [inside] + Isocitrate [inside] (rxn05589; conditional)
  requires: Mg(2+) Citrate transporter (TC 2.A.11.1.1)
H+ [outside] + Inosine [outside] <=> H+ [inside] + Inosine [inside] (rxn05316; conditional)
  requires: Nucleoside permease NupC OR Nucleoside permease nupG
H+ [outside] + Deoxyadenosine [outside] <=> H+ [inside] + Deoxyadenosine [inside] (rxn05317; conditional)
  requires: Nucleoside permease nupG AND Nucleoside permease NupC
H+ [outside] + Adenosine [outside] <=> H+ [inside] + Adenosine [inside] (rxn05318; conditional)
  requires: Nucleoside permease NupC OR Nucleoside permease nupG
H2O [inside] + ATP [inside] + Thyminose [outside] => ADP [inside] + Phosphate [inside] + H+ [inside] + Thyminose [inside] (rxn05549; conditional)
  requires: Ribose ABC transport system, ATP-binding protein RbsA (TC 3.A.1.2.1) AND Ribose ABC transport system, periplasmic ribose-binding protein RbsB (TC 3.A.1.2.1) AND Ribose ABC transport system, permease protein RbsC (TC 3.A.1.2.1) AND Ribose ABC transport system, high affinity permease RbsD (TC 3.A.1.2.1)
H+ [outside] + Aminoethanol [outside] <=> H+ [inside] + Aminoethanol [inside] (rxn05551; conditional)
  requires: Ethanolamine permease
2 Phosphate [inside] + D-glucose-6-phosphate [outside] <=> 2 Phosphate [outside] + D-glucose-6-phosphate [inside] (rxn05563; conditional)
  requires: Hexose phosphate transport protein UhpT
H2O + Arbutin-6P <=> D-glucose-6-phosphate + Quinol (rxn08025; conditional)
  requires: 6-phospho-beta-glucosidase (EC 3.2.1.86)
H+ [outside] + D-Mucic acid [outside] <=> H+ [inside] + D-Mucic acid [inside] (rxn05565; conditional)
  requires: D-glucarate permease OR D-galactarate permease
H+ [outside] + GLCN [outside] <=> H+ [inside] + GLCN [inside] (rxn05571; conditional)
  requires: L-idonate, D-gluconate, 5-keto-D-gluconate transporter OR High-affinity gluconate transporter GntT OR Gluconate permease, Bsu4004 homolog
H+ [outside] + D-Glucarate [outside] <=> H+ [inside] + D-Glucarate [inside] (rxn05572; conditional)
  requires: D-glucarate permease OR D-galactarate permease
Glycerol [inside] <=> Glycerol [outside] (rxn05581; conditional)
  requires: Glycerol uptake facilitator protein
H+ [outside] + L-Inositol [outside] <=> H+ [inside] + L-Inositol [inside] (rxn05593; conditional)
  requires: Major myo-inositol transporter IolT OR Minor myo-inositol transporter IolF
H+ [outside] + L-Malate [outside] <=> H+ [inside] + L-Malate [inside] (rxn05605; conditional)
  requires: Anaerobic C4-dicarboxylate transporter DcuB OR C4-dicarboxylate transport protein OR 2-oxoglutarate/malate translocator
L-Malate + Ubiquinone-8 => Oxaloacetate + Ubiquinol-8 (rxn08900; conditional)
  requires: Malate:quinone oxidoreductase (EC 1.1.5.4)
H+ [outside] + Melibiose [outside] <=> H+ [inside] + Melibiose [inside] (rxn05612; conditional)
  requires: Melibiose carrier protein, Na+/melibiose symporter
H+ [outside] + L-Rhamnose [outside] <=> H+ [inside] + L-Rhamnose [inside] (rxn05646; conditional)
  requires: L-rhamnose-proton symporter
H+ [outside] + Sorbitol [outside] <=> H+ [inside] + Sorbitol [inside] (rxn05648; conditional)
  requires: Glucitol/sorbitol-specific transport protein gutA
H+ [outside] + 2-keto-3-deoxygluconate [outside] <=> H+ [inside] + 2-keto-3-deoxygluconate [inside] (rxn05681; conditional)
  requires: 2-keto-3-deoxygluconate permease (KDG permease)
Phosphate + Glycogen <=> Glucose-1-phosphate + glycogen(n-1) (rxn05740; conditional)
  requires: Maltodextrin phosphorylase (EC 2.4.1.1) OR Glycogen phosphorylase (EC 2.4.1.1)
ADPglucose + glycogen(n-1) <=> ADP + Glycogen (rxn08615; conditional)
  requires: Glycogen synthase, ADP-glucose transglucosylase (EC 2.4.1.21)
Glycolate + 2-Demethylmenaquinone 8 => Glyoxalate + 2-Demethylmenaquinol 8 (rxn08657; conditional)
  requires: Glycolate dehydrogenase (EC 1.1.99.14), subunit GlcD AND Glycolate dehydrogenase (EC 1.1.99.14), FAD-binding subunit GlcE AND Glycolate dehydrogenase (EC 1.1.99.14), iron-sulfur subunit GlcF
D-Lactate + Ubiquinone-8 => Pyruvate + Ubiquinol-8 (rxn08783; conditional)
  requires: D-lactate dehydrogenase (EC 1.1.1.28)
Phosphate + Maltopentaose <=> Glucose-1-phosphate + Maltotetraose (rxn08941; conditional)
  requires: Maltodextrin phosphorylase (EC 2.4.1.1)
Phosphate + Maltohexaose <=> Glucose-1-phosphate + Maltopentaose (rxn08942; conditional)
  requires: Maltodextrin phosphorylase (EC 2.4.1.1)
Phosphate + Maltoheptaose <=> Glucose-1-phosphate + Maltohexaose (rxn08943; conditional)
  requires: Maltodextrin phosphorylase (EC 2.4.1.1)
D-Gulitol [outside] <=> D-Gulitol [inside] (rxn09661; conditional)
  requires: Glucitol/sorbitol-specific transport protein gutA
L-Aspartate [outside] + 3 H+ [outside] <=> L-Aspartate [inside] + 3 H+ [inside] (rxn10155; conditional)
  requires: C4-dicarboxylate transporter DcuB AND C4-dicarboxylate transporter DcuA
2 Phosphate [inside] + L-Fucose 1-phosphate [outside] <=> 2 Phosphate [outside] + L-Fucose 1-phosphate [inside] (rxn10188; conditional)
  requires: Hexose phosphate transport protein UhpT
H+ + Malonate => CO2 + Acetate (rxn12206; conditional)
  requires: Malonate decarboxylase delta subunit AND Phosphoribosyl-dephospho-CoA transferase (EC 2.7.7.-) AND Malonate decarboxylase gamma subunit AND Malonyl CoA acyl carrier protein transacylase (EC 2.3.1.39) AND Malonate decarboxylase alpha subunit AND Malonate decarboxylase beta subunit AND Triphosphoribosyl-dephospho-CoA synthetase (EC 2.7.8.25)
Malonate [outside] + Na+ [outside] <=> Malonate [inside] + Na+ [inside] (rxn12432; conditional)
  requires: Malonate transporter, MadM subunit AND Malonate transporter, MadL subunit

The pathway above is Carbohydrates.